hsa-miR-6796-3p
Homo sapiens, miRTarBase

Content: experimentally tested microRNA to target interactions; genes are those of the organism named

Weak evidence from HITS-CLIP, PMID 19536157 (13):
ABI2, CENPN, CSTF2T, FAM91A1, KLRD1, MBTPS2, MMP16, MRE11, PAX6, SKI, SRGAP1, SSH3, WIZ

Weak evidence from HITS-CLIP, PMID 23313552 (4):
- SMC1A (structural maintenance of chromosomes 1A)
- PARD3 (par-3 family cell polarity regulator)
- ZNF117 (zinc finger protein 117)
- SP1 (Sp1 transcription factor)

Weak evidence from HITS-CLIP, PMID 23824327 (34):
- ARL10 (ARF like GTPase 10)
- CDC14B (cell division cycle 14B)
- COMMD9 (COMM domain containing 9)
- CYP20A1 (cytochrome P450 family 20 subfamily A member 1)
- DFFA (DNA fragmentation factor subunit alpha)
- EPB41L4B (erythrocyte membrane protein band 4.1 like 4B)
- ERGIC1 (endoplasmic reticulum-golgi intermediate compartment 1)
- GINM1 (glycosylated integral membrane protein 1)
- GP2 (glycoprotein 2)
- GRK3 (G protein-coupled receptor kinase 3)
- GSTM5 (glutathione S-transferase mu 5)
- INO80 (INO80 complex ATPase subunit)
- KIAA0319 (KIAA0319)
- MSANTD4 (Myb/SANT DNA binding domain containing 4 with coiled-coils)
- NHLRC2 (NHL repeat containing 2)
- NQO2 (N-ribosyldihydronicotinamide:quinone dehydrogenase 2)
- OXA1L (OXA1L mitochondrial inner membrane insertase)
- RALGPS2 (Ral GEF with PH domain and SH3 binding motif 2)
- RANGAP1 (Ran GTPase activating protein 1)
- RRP36 (ribosomal RNA processing 36)
- RUNX1T1 (RUNX1 partner transcriptional co-repressor 1)
- SLC7A14 (solute carrier family 7 member 14)
- SMYD4 (SET and MYND domain containing 4)
- SPRY4 (sprouty RTK signaling antagonist 4)
- SVOP (SV2 related protein)
- TIMM8A (translocase of inner mitochondrial membrane 8A)
- TMEM220 (transmembrane protein 220)
- VCF1 (VCP nuclear cofactor family member 1)
- VEZT (vezatin, adherens junctions transmembrane protein)
- WWC1 (WW and C2 domain containing 1)
- XKR4 (XK related 4)
- ZNF619 (zinc finger protein 619)
- ZNF621 (zinc finger protein 621)
- ZNF8 (zinc finger protein 8)

Weak evidence from HITS-CLIP, PMID 24906430 (3):
- BTN3A2 (butyrophilin subfamily 3 member A2)
- CRISPLD2 (cysteine rich secretory protein LCCL domain containing 2)
- LIMS1 (LIM zinc finger domain containing 1)

Weak evidence from HITS-CLIP, PMID 27418678 (3):
ERP27, FGFR3, GEMIN6

Weak evidence from PAR-CLIP, PMID 20371350 (4):
- ASB6 (ankyrin repeat and SOCS box containing 6)
- EXOC8 (exocyst complex component 8)
- ZBED3 (zinc finger BED-type containing 3)
- CCDC14 (coiled-coil domain containing 14)

Weak evidence from PAR-CLIP, PMID 21572407 (4):
RSL1D1, RAB34, PPP1R37, WIPF2

Weak evidence from PAR-CLIP, PMID 22012620 (1):
ZNF75D

Weak evidence from PAR-CLIP, PMID 22100165 (3):
- H2BC8 (H2B clustered histone 8)
- SAMD9L (sterile alpha motif domain containing 9 like)
- SERINC5 (serine incorporator 5)

Weak evidence from PAR-CLIP, PMID 22291592 (4):
GOLGA6L10, MBD5, GOLGA6L4, XPR1

Weak evidence from PAR-CLIP, PMID 23446348 (7):
CEP19, EIF2B1, ITPRID2, SRPK1, TSLIG2, UBR1, ZNF460

Weak evidence from PAR-CLIP, PMID 23592263 (2):
CAVIN1, RAB6C

Weak evidence from PAR-CLIP, PMID 24398324 (2):
- SCARB2 (scavenger receptor class B member 2)
- SLC46A3 (solute carrier family 46 member 3)

Weak evidence from PAR-CLIP, PMID 26701625 (4):
- AMBRA1 (autophagy and beclin 1 regulator 1)
- ARHGAP39 (Rho GTPase activating protein 39)
- DPM2 (dolichyl-phosphate mannosyltransferase subunit 2, regulatory)
- MAP4 (microtubule associated protein 4)

Weak evidence from PAR-CLIP, PMID 27292025 (4):
- ERCC6L2 (ERCC excision repair 6 like 2)
- ITCH (itchy E3 ubiquitin protein ligase)
- KIAA0408 (KIAA0408)
- RPL41 (ribosomal protein L41)
